Type: protein
Organism: Homo sapiens

Targets:
[this protein] up-regulates T cell exhaustion (phenotype) (indirect). PMID 28286692
[this protein] down-regulates the activity of AKT (protein family) (indirect). PMID 16227604
[this protein] down-regulates the activity of DNM1L (indirect). PMID 34535949
[this protein] down-regulates the activity of ERK1/2 (protein family) (indirect). PMID 22740686
[this protein] down-regulates the activity of MEK1/2 (protein family) (indirect). PMID 22740686

Regulator: PDCD1
Identifier: Q15116
Protein name: Programmed cell death protein 1